Category: Signal recognition particle
Organism: Homo sapiens
Source: UniProt keyword, keyword

Members (6):
SRP14, SRP19, SRP54, SRP68, SRP72, SRP9